HELQ (helicase, POLQ-like)
Signalling relations curated in SPIKE. Organism: Homo sapiens.

- Interacts with: POLN (IP) [PMID 19995904]